Pathway figure: NLRX1 regulates immune system signaling
Paper: NLRX1 Is a Multifaceted and Enigmatic Regulator of Immune System Function. Margaret A. Nagai-Singer, et al. Front Immunol. 2019;10:2419. PMC6797603, Figure 1
Automatic matches of the figure's words to Homo sapiens gene names (unchecked): TNF, NLRP3, UQCRC2, TUFM, MAVS, PCBP2, NLRX1

Caption: NLRX1 regulates immune system signaling. The Nod-like receptor NLRX1 has many diverse, multifaceted roles in innate immune system signaling, and cellular localization plays a key role in determining NLRX1's function. Localized on and within the mitochondria, NLRX1 interacts with a multitude of pathways. NLRX1 interacts with the complex III associated protein UQCRC2 to promote the production of reactive oxygen species (ROS). ROS in turn activates the JNK pathway, which promotes apoptosis. NLRX1 attenuates MAVS signaling through disruption of RIG-I activation via interactions with poly(rC) binding protein 2 (PCBP2). This negatively regulates the production of IL-6, IFN-1, and possibly NLRP3 inflammasome formation. When associated with the mitochondrial immune signaling complex (MISC) and TUFM, NLRX1 promotes autophagy. Lastly, in the presence of TNF, NLRX1 interacts with Caspase-8 to induce TNF-induced apoptosis, and this interaction may inhibit Complex I and III of the Electron Transport Chain. In the cytosol, NLRX1 inhibits NF-κB signaling by interacting with IκB kinase (IKK). Likewise, cytosolic NLRX1 may promote TRAFasome formation, which in turn inhibits NF-κB signaling. Lastly, NLRX1 may also inhibit the MAPK pathway.
